One subsystem of iECBD_1354, a genome-scale metabolic model of Escherichia coli 'BL21-Gold(DE3)pLysS AG': 246 reactions and 24 genes (part 1 of 2).

- Dodecanoyl-ACP (n-C12:0ACP) + H+ + Phosphate → Acyl carrier protein + Dodecanoly-phosphate (n-C12:0) in the cytosol. Acyl-(acyl carrier protein):phosphate acyltransferase (C12:0), encoded by ECBD_2507 and ECBD_2511.
- Dodecanoly-phosphate (n-C12:0) + Glycerol 3-phosphate → 1-dodecanoyl-sn-glycerol 3-phosphate + H+ + Phosphate in the cytosol. Acyl-phosphate:glycerol-3-phosphate acyltransferase (C12:0), encoded by ECBD_0682.
- 1-dodecanoyl-sn-glycerol 3-phosphate + Dodecanoyl-ACP (n-C12:0ACP) → Acyl carrier protein + 1,2-didodecanoyl-sn-glycerol 3-phosphate in the cytosol. 1-tetradecanoyl-sn-glycerol 3-phosphate O-acyltransferase (n-C12:0) (EC 2.3.1.51), encoded by ECBD_0722.
- CTP + H+ + 1,2-didodecanoyl-sn-glycerol 3-phosphate → CDP-1,2-didodecanoylglycerol + Diphosphate in the cytosol. CDP-diacylglycerol synthetase (n-C12:0) (EC 2.7.7.41), encoded by ECBD_3444.
- CDP-1,2-didodecanoylglycerol + H2O → CMP + 2 H+ + 1,2-didodecanoyl-sn-glycerol 3-phosphate in the cytosol. CDP-Diacylglycerol pyrophostatase (n-C12:0) (EC 3.6.1.26), encoded by ECBD_4106.
- H2O + 1,2-didodecanoyl-sn-glycerol 3-phosphate → 1,2-Diacyl-sn-glycerol (didodecanoyl, n-C12:0) + Phosphate in the cytosol. Phosphatidate phosphatase (n-C12:0), encoded by ECBD_2341.
- 1,2-Diacyl-sn-glycerol (didodecanoyl, n-C12:0) + ATP → ADP + H+ + 1,2-didodecanoyl-sn-glycerol 3-phosphate in the cytosol. Diacylglycerol kinase (n-C12:0), encoded by ECBD_3991.
- CDP-1,2-didodecanoylglycerol + Glycerol 3-phosphate → CMP + H+ + Phosphatidylglycerophosphate (didodecanoyl, n-C12:0) in the cytosol. Phosphatidylglycerol synthase (n-C12:0) (EC 2.7.8.5), encoded by ECBD_1731.
- H2O + Phosphatidylglycerophosphate (didodecanoyl, n-C12:0) → Phosphatidylglycerol (didodecanoyl, n-C12:0) + Phosphate in the cytosol. Phosphatidylglycerol phosphate phosphatase (n-C14:0) (EC 3.1.3.27), encoded by ECBD_2341 or ECBD_3243.
- 2-Acyl-sn-glycero-3-phosphoethanolamine (n-C12:0) + Phosphatidylglycerol (didodecanoyl, n-C12:0) → Acyl phosphatidylglycerol (n-C12:0) + Sn-Glycero-3-phosphoethanolamine in the cytosol. Lysophospholipase L2 (acyltransferase, 2-acyl-glycerophosphoethanolamine, n-C12:0), encoded by ECBD_4213.
- Sn-Glycero-3-phosphoethanolamine + H2O → Ethanolamine + Glycerol 3-phosphate + H+ in the cytosol. Glycerophosphodiester phosphodiesterase (Glycerophosphoethanolamine) (EC 3.1.4.46, 3.1.4.2), encoded by ECBD_0292.
- Glycerol 3-phosphate + Tetradecanoyl-phosphate (n-C14:0) → 1-tetradecanoyl-sn-glycerol 3-phosphate + H+ + Phosphate in the cytosol. Acyl-phosphate:glycerol-3-phosphate acyltransferase (C14:0), encoded by ECBD_0682.
- 1-tetradecanoyl-sn-glycerol 3-phosphate + Myristoyl-ACP (n-C14:0ACP) → Acyl carrier protein + 1,2-ditetradecanoyl-sn-glycerol 3-phosphate in the cytosol. 1-tetradecanoyl-sn-glycerol 3-phosphate O-acyltransferase (n-C14:0) (EC 2.3.1.51), encoded by ECBD_0722.
- CTP + H+ + 1,2-ditetradecanoyl-sn-glycerol 3-phosphate → CDP-1,2-ditetradecanoylglycerol + Diphosphate in the cytosol. CDP-diacylglycerol synthetase (n-C14:0) (EC 2.7.7.41), encoded by ECBD_3444.
- CDP-1,2-ditetradecanoylglycerol + H2O → CMP + 2 H+ + 1,2-ditetradecanoyl-sn-glycerol 3-phosphate in the cytosol. CDP-Diacylglycerol pyrophostatase (n-C14:0) (EC 3.6.1.26), encoded by ECBD_4106.
- H2O + 1,2-ditetradecanoyl-sn-glycerol 3-phosphate → 1,2-Diacyl-sn-glycerol (ditetradecanoyl, n-C14:0) + Phosphate in the cytosol. Phosphatidate phosphatase (n-C14:0), encoded by ECBD_2341.
- 1,2-Diacyl-sn-glycerol (ditetradecanoyl, n-C14:0) + ATP → ADP + H+ + 1,2-ditetradecanoyl-sn-glycerol 3-phosphate in the cytosol. Diacylglycerol kinase (n-C14:0), encoded by ECBD_3991.
- CDP-1,2-ditetradecanoylglycerol + Glycerol 3-phosphate → CMP + H+ + Phosphatidylglycerophosphate (ditetradecanoyl, n-C14:0) in the cytosol. Phosphatidylglycerol synthase (n-C14:0), encoded by ECBD_1731.
- H2O + Phosphatidylglycerophosphate (ditetradecanoyl, n-C14:0) → Phosphatidylglycerol (ditetradecanoyl, n-C14:0) + Phosphate in the cytosol. Phosphatidylglycerol phosphate phosphatase (n-C14:0), encoded by ECBD_2341 or ECBD_3243.
- 2-Acyl-sn-glycero-3-phosphoethanolamine (n-C14:0) + Phosphatidylglycerol (ditetradecanoyl, n-C14:0) → Acyl phosphatidylglycerol (n-C14:0) + Sn-Glycero-3-phosphoethanolamine in the cytosol. Lysophospholipase L2 (acyltransferase, 2-acyl-glycerophosphoethanolamine, n-C14:0), encoded by ECBD_4213.
- 2-Acyl-sn-glycero-3-phosphoglycerol (n-C14:0) + Phosphatidylglycerol (ditetradecanoyl, n-C14:0) → Acyl phosphatidylglycerol (n-C14:0) + Glycerophosphoglycerol in the cytosol. Lysophospholipase L2 (acyltransferase, 2-acyl-glycerophosphoglycerol, n-C14:0), encoded by ECBD_4213.
- Glycerophosphoglycerol + H2O → Glycerol 3-phosphate + Glycerol + H+ in the cytosol. Glycerophosphodiester phosphodiesterase (Glycerophosphoglycerol) (EC 3.1.4.46), encoded by ECBD_0292.
- Glycerol 3-phosphate + Tetradecanoyl-phosphate (n-C14:1) → 1-tetradec-7-enoyl-sn-glycerol 3-phosphate + H+ + Phosphate in the cytosol. Acyl-phosphate:glycerol-3-phosphate acyltransferase (C14:1), encoded by ECBD_0682.
- 1-tetradec-7-enoyl-sn-glycerol 3-phosphate + Cis-tetradec-7-enoyl-[acyl-carrier protein] (n-C14:1) → Acyl carrier protein + 1,2-ditetradec-7-enoyl-sn-glycerol 3-phosphate in the cytosol. 1-tetradec-7-enoyl-sn-glycerol 3-phosphate O-acyltransferase (n-C14:1) (EC 2.3.1.51), encoded by ECBD_0722.
- CTP + H+ + 1,2-ditetradec-7-enoyl-sn-glycerol 3-phosphate → CDP-1,2-ditetradec-7-enoylglycerol + Diphosphate in the cytosol. CDP-diacylglycerol synthetase (n-C14:1) (EC 2.7.7.41), encoded by ECBD_3444.
- CDP-1,2-ditetradec-7-enoylglycerol + H2O → CMP + 2 H+ + 1,2-ditetradec-7-enoyl-sn-glycerol 3-phosphate in the cytosol. CDP-Diacylglycerol pyrophostatase (n-C14:1) (EC 3.6.1.26), encoded by ECBD_4106.
- H2O + 1,2-ditetradec-7-enoyl-sn-glycerol 3-phosphate → 1,2-Diacyl-sn-glycerol (ditetradec-7-enoyl, n-C14:1) + Phosphate in the cytosol. Phosphatidate phosphatase (n-C14:1), encoded by ECBD_2341.
- 1,2-Diacyl-sn-glycerol (ditetradec-7-enoyl, n-C14:1) + ATP → ADP + H+ + 1,2-ditetradec-7-enoyl-sn-glycerol 3-phosphate in the cytosol. Diacylglycerol kinase (n-C14:1), encoded by ECBD_3991.
- CDP-1,2-ditetradec-7-enoylglycerol + Glycerol 3-phosphate → CMP + H+ + Phosphatidylglycerophosphate (ditetradec-7-enoyl, n-C14:1) in the cytosol. Phosphatidylglycerol synthase (n-C14:1), encoded by ECBD_1731.
- H2O + Phosphatidylglycerophosphate (ditetradec-7-enoyl, n-C14:1) → Phosphatidylglycerol (ditetradec-7-enoyl, n-C14:1) + Phosphate in the cytosol. Phosphatidylglycerol phosphate phosphatase (n-C14:1), encoded by ECBD_2341 or ECBD_3243.
- 2-Acyl-sn-glycero-3-phosphoethanolamine (n-C14:1) + Phosphatidylglycerol (ditetradec-7-enoyl, n-C14:1) → Acyl phosphatidylglycerol (n-C14:1) + Sn-Glycero-3-phosphoethanolamine in the cytosol. Lysophospholipase L2 (acyltransferase, 2-acyl-glycerophosphoethanolamine, n-C14:1), encoded by ECBD_4213.
- 2-Acyl-sn-glycero-3-phosphoglycerol (n-C14:1) + Phosphatidylglycerol (ditetradec-7-enoyl, n-C14:1) → Acyl phosphatidylglycerol (n-C14:1) + Glycerophosphoglycerol in the cytosol. Lysophospholipase L2 (acyltransferase, 2-acyl-glycerophosphoglycerol, n-C14:1), encoded by ECBD_4213.
- CDP-1,2-ditetradec-7-enoylglycerol + L-Serine → CMP + H+ + Phosphatidylserine (ditetradec-7-enoyl, n-C14:1) in the cytosol. Phosphatidylserine syntase (n-C14:1), encoded by ECBD_1095.
- H+ + Phosphatidylserine (ditetradec-7-enoyl, n-C14:1) → CO2 + Phosphatidylethanolamine (ditetradec-7-enoyl, n-C14:1) in the cytosol. Phosphatidylserine decarboxylase (n-C14:1), encoded by ECBD_3871.
- Glycerol 3-phosphate + Hexadecanoyl-phosphate (n-C16:0) → 1-hexadecanoyl-sn-glycerol 3-phosphate + H+ + Phosphate in the cytosol. Acyl-phosphate:glycerol-3-phosphate acyltransferase (C16:0), encoded by ECBD_0682.
- 1-hexadecanoyl-sn-glycerol 3-phosphate + Palmitoyl-ACP (n-C16:0ACP) → Acyl carrier protein + 1,2-dihexadecanoyl-sn-glycerol 3-phosphate in the cytosol. 1-hexadecanoyl-sn-glycerol 3-phosphate O-acyltransferase (n-C16:0) (EC 2.3.1.51), encoded by ECBD_0722.
- CTP + H+ + 1,2-dihexadecanoyl-sn-glycerol 3-phosphate → CDP-1,2-dihexadecanoylglycerol + Diphosphate in the cytosol. CDP-diacylglycerol synthetase (n-C16:0) (EC 2.7.7.41), encoded by ECBD_3444.
- CDP-1,2-dihexadecanoylglycerol + H2O → CMP + 2 H+ + 1,2-dihexadecanoyl-sn-glycerol 3-phosphate in the cytosol. CDP-Diacylglycerol pyrophostatase (n-C16:0) (EC 3.6.1.26), encoded by ECBD_4106.
- H2O + 1,2-dihexadecanoyl-sn-glycerol 3-phosphate → 1,2-Diacyl-sn-glycerol (dihexadecanoyl, n-C16:0) + Phosphate in the cytosol. Phosphatidate phosphatase (n-C16:0) (EC 3.1.3.4), encoded by ECBD_2341.
- 1,2-Diacyl-sn-glycerol (dihexadecanoyl, n-C16:0) + ATP → ADP + H+ + 1,2-dihexadecanoyl-sn-glycerol 3-phosphate in the cytosol. Diacylglycerol kinase (n-C16:0) (EC 2.7.1.107), encoded by ECBD_3991.
- CDP-1,2-dihexadecanoylglycerol + Glycerol 3-phosphate → CMP + H+ + Phosphatidylglycerophosphate (dihexadecanoyl, n-C16:0) in the cytosol. Phosphatidylglycerol synthase (n-C16:0) (EC 2.7.8.5), encoded by ECBD_1731.
- H2O + Phosphatidylglycerophosphate (dihexadecanoyl, n-C16:0) → Phosphatidylglycerol (dihexadecanoyl, n-C16:0) + Phosphate in the cytosol. Phosphatidylglycerol phosphate phosphatase (n-C16:0) (EC 3.1.3.27), encoded by ECBD_3243 or ECBD_2341.
- 2-Acyl-sn-glycero-3-phosphoethanolamine (n-C16:0) + Phosphatidylglycerol (dihexadecanoyl, n-C16:0) → Acyl phosphatidylglycerol (n-C16:0) + Sn-Glycero-3-phosphoethanolamine in the cytosol. Lysophospholipase L2 (acyltransferase, 2-acyl-glycerophosphoethanolamine, n-C16:0), encoded by ECBD_4213.
- 2-Acyl-sn-glycero-3-phosphoglycerol (n-C16:0) + Phosphatidylglycerol (dihexadecanoyl, n-C16:0) → Acyl phosphatidylglycerol (n-C16:0) + Glycerophosphoglycerol in the cytosol. Lysophospholipase L2 (acyltransferase, 2-acyl-glycerophosphoglycerol, n-C16:0), encoded by ECBD_4213.
- CDP-1,2-dihexadecanoylglycerol + L-Serine → CMP + H+ + Phosphatidylserine (dihexadecanoyl, n-C16:0) in the cytosol. Phosphatidylserine syntase (n-C16:0) (EC 2.7.8.8), encoded by ECBD_1095.
- H+ + Phosphatidylserine (dihexadecanoyl, n-C16:0) → CO2 + Phosphatidylethanolamine (dihexadecanoyl, n-C16:0) in the cytosol. Phosphatidylserine decarboxylase (n-C16:0) (EC 4.1.1.65), encoded by ECBD_3871.
- Glycerol 3-phosphate + Hexadecanoyl-phosphate (n-C16:1) → 1-hexadec-9-enoyl-sn-glycerol 3-phosphate + H+ + Phosphate in the cytosol. Acyl-phosphate:glycerol-3-phosphate acyltransferase (C16:1), encoded by ECBD_0682.
- 1-hexadec-9-enoyl-sn-glycerol 3-phosphate + Cis-hexadec-9-enoyl-[acyl-carrier protein] (n-C16:1) → Acyl carrier protein + 1,2-dihexadec-9-enoyl-sn-glycerol 3-phosphate in the cytosol. 1-hexadec-7-enoyl-sn-glycerol 3-phosphate O-acyltransferase (n-C16:1) (EC 2.3.1.51), encoded by ECBD_0722.
- CTP + H+ + 1,2-dihexadec-9-enoyl-sn-glycerol 3-phosphate → CDP-1,2-dihexadec-9-enoylglycerol + Diphosphate in the cytosol. CDP-diacylglycerol synthetase (n-C16:1) (EC 2.7.7.41), encoded by ECBD_3444.
- CDP-1,2-dihexadec-9-enoylglycerol + H2O → CMP + 2 H+ + 1,2-dihexadec-9-enoyl-sn-glycerol 3-phosphate in the cytosol. CDP-Diacylglycerol pyrophostatase (n-C16:1) (EC 3.6.1.26), encoded by ECBD_4106.
- H2O + 1,2-dihexadec-9-enoyl-sn-glycerol 3-phosphate → 1,2-Diacyl-sn-glycerol (dihexadec-9-enoyl, n-C16:1) + Phosphate in the cytosol. Phosphatidate phosphatase (n-C16:1), encoded by ECBD_2341.
- 1,2-Diacyl-sn-glycerol (dihexadec-9-enoyl, n-C16:1) + ATP → ADP + H+ + 1,2-dihexadec-9-enoyl-sn-glycerol 3-phosphate in the cytosol. Diacylglycerol kinase (n-C16:1), encoded by ECBD_3991.
- CDP-1,2-dihexadec-9-enoylglycerol + Glycerol 3-phosphate → CMP + H+ + Phosphatidylglycerophosphate (dihexadec-9-enoyl, n-C16:1) in the cytosol. Phosphatidylglycerol synthase (n-C16:1) (EC 2.7.8.5), encoded by ECBD_1731.
- H2O + Phosphatidylglycerophosphate (dihexadec-9-enoyl, n-C16:1) → Phosphatidylglycerol (dihexadec-9-enoyl, n-C16:1) + Phosphate in the cytosol. Phosphatidylglycerol phosphate phosphatase (n-C16:1) (EC 3.1.3.27), encoded by ECBD_2341 or ECBD_3243.
- 2 S-Adenosyl-L-methionine + Phosphatidylglycerol (dihexadec-9-enoyl, n-C16:1) → 2 S-Adenosyl-L-homocysteine + Cyclopropane phosphatidylglycerol (dihexadec-9,10-cyclo-anoyl, n-C16:0 cyclo) + 2 H+ in the cytosol. Cyclopropane fatty acid synthase (Phosphatidylglycerol, n-C16:0) (EC 2.1.1.79), encoded by ECBD_1982.
- 2-Acyl-sn-glycero-3-phosphoethanolamine (n-C16:1) + Phosphatidylglycerol (dihexadec-9-enoyl, n-C16:1) → Acyl phosphatidylglycerol (n-C16:1) + Sn-Glycero-3-phosphoethanolamine in the cytosol. Lysophospholipase L2 (acyltransferase, 2-acyl-glycerophosphoethanolamine, n-C16:1), encoded by ECBD_4213.
- 2-Acyl-sn-glycero-3-phosphoglycerol (n-C16:1) + Phosphatidylglycerol (dihexadec-9-enoyl, n-C16:1) → Acyl phosphatidylglycerol (n-C16:1) + Glycerophosphoglycerol in the cytosol. Lysophospholipase L2 (acyltransferase, 2-acyl-glycerophosphoglycerol, n-C16:1), encoded by ECBD_4213.
- CDP-1,2-dihexadec-9-enoylglycerol + L-Serine → CMP + H+ + Phosphatidylserine (dihexadec-9-enoyl, n-C16:1) in the cytosol. Phosphatidylserine syntase (n-C16:1) (EC 2.7.8.8), encoded by ECBD_1095.
- H+ + Phosphatidylserine (dihexadec-9-enoyl, n-C16:1) → CO2 + Phosphatidylethanolamine (dihexadec-9enoyl, n-C16:1) in the cytosol. Phosphatidylserine decarboxylase (n-C16:1) (EC 4.1.1.65), encoded by ECBD_3871.
- 2 S-Adenosyl-L-methionine + Phosphatidylethanolamine (dihexadec-9enoyl, n-C16:1) → 2 S-Adenosyl-L-homocysteine + Cyclopropane phosphatidylethanolamine (dihexadec-9,10-cyclo-anoyl, n-C16:0 cyclo) + 2 H+ in the cytosol. Cyclopropane fatty acid synthase (Phosphatidylethanolamine, n-C16:0) (EC 2.1.1.79), encoded by ECBD_1982.
- Glycerol 3-phosphate + Octadecanoyl-phosphate (n-C18:0) → 1-octadecanoyl-sn-glycerol 3-phosphate + H+ + Phosphate in the cytosol. Acyl-phosphate:glycerol-3-phosphate acyltransferase (C18:0), encoded by ECBD_0682.
- 1-octadecanoyl-sn-glycerol 3-phosphate + Octadecanoyl-ACP (n-C18:0ACP) → Acyl carrier protein + 1,2-dioctadecanoyl-sn-glycerol 3-phosphate in the cytosol. 1-octadecanoyl-sn-glycerol 3-phosphate O-acyltransferase (n-C18:0) (EC 2.3.1.51), encoded by ECBD_0722.
- CTP + H+ + 1,2-dioctadecanoyl-sn-glycerol 3-phosphate → CDP-1,2-dioctadecanoylglycerol + Diphosphate in the cytosol. CDP-diacylglycerol synthetase (n-C18:0) (EC 2.7.7.41), encoded by ECBD_3444.
- CDP-1,2-dioctadecanoylglycerol + H2O → CMP + 2 H+ + 1,2-dioctadecanoyl-sn-glycerol 3-phosphate in the cytosol. CDP-Diacylglycerol pyrophostatase (n-C18:0) (EC 3.6.1.26), encoded by ECBD_4106.
- H2O + 1,2-dioctadecanoyl-sn-glycerol 3-phosphate → 1,2-Diacyl-sn-glycerol (dioctadecanoyl, n-C18:0) + Phosphate in the cytosol. Phosphatidate phosphatase (n-C18:0), encoded by ECBD_2341.
- 1,2-Diacyl-sn-glycerol (dioctadecanoyl, n-C18:0) + ATP → ADP + H+ + 1,2-dioctadecanoyl-sn-glycerol 3-phosphate in the cytosol. Diacylglycerol kinase (n-C18:0), encoded by ECBD_3991.
- CDP-1,2-dioctadecanoylglycerol + Glycerol 3-phosphate → CMP + H+ + Phosphatidylglycerophosphate (dioctadecanoyl, n-C18:0) in the cytosol. Phosphatidylglycerol synthase (n-C18:0) (EC 2.7.8.5), encoded by ECBD_1731.
- H2O + Phosphatidylglycerophosphate (dioctadecanoyl, n-C18:0) → Phosphatidylglycerol (dioctadecanoyl, n-C18:0) + Phosphate in the cytosol. Phosphatidylglycerol phosphate phosphatase (n-C18:0) (EC 3.1.3.27), encoded by ECBD_3243 or ECBD_2341.
- 2-Acyl-sn-glycero-3-phosphoethanolamine (n-C18:0) + Phosphatidylglycerol (dioctadecanoyl, n-C18:0) → Acyl phosphatidylglycerol (n-C18:0) + Sn-Glycero-3-phosphoethanolamine in the cytosol. Lysophospholipase L2 (acyltransferase, 2-acyl-glycerophosphoethanolamine, n-C18:0), encoded by ECBD_4213.
- 2-Acyl-sn-glycero-3-phosphoglycerol (n-C18:0) + Phosphatidylglycerol (dioctadecanoyl, n-C18:0) → Acyl phosphatidylglycerol (n-C18:0) + Glycerophosphoglycerol in the cytosol. Lysophospholipase L2 (acyltransferase, 2-acyl-glycerophosphoglycerol, n-C18:0), encoded by ECBD_4213.
- CDP-1,2-dioctadecanoylglycerol + L-Serine → CMP + H+ + Phosphatidylserine (dioctadecanoyl, n-C18:0) in the cytosol. Phosphatidylserine syntase (n-C18:0) (EC 2.7.8.8), encoded by ECBD_1095.
- H+ + Phosphatidylserine (dioctadecanoyl, n-C18:0) → CO2 + Phosphatidylethanolamine (dioctadecanoyl, n-C18:0) in the cytosol. Phosphatidylserine decarboxylase (n-C18:0) (EC 4.1.1.65), encoded by ECBD_3871.
- Glycerol 3-phosphate + Octadecanoyl-phosphate (n-C18:1) → 1-octadec-11-enoyl-sn-glycerol 3-phosphate + H+ + Phosphate in the cytosol. Acyl-phosphate:glycerol-3-phosphate acyltransferase (C18:1), encoded by ECBD_0682.
- 1-octadec-11-enoyl-sn-glycerol 3-phosphate + Cis-octadec-11-enoyl-[acyl-carrier protein] (n-C18:1) → Acyl carrier protein + 1,2-dioctadec-11-enoyl-sn-glycerol 3-phosphate in the cytosol. 1-octadec-7-enoyl-sn-glycerol 3-phosphate O-acyltransferase (n-C18:1) (EC 2.3.1.51), encoded by ECBD_0722.
- CTP + H+ + 1,2-dioctadec-11-enoyl-sn-glycerol 3-phosphate → CDP-1,2-dioctadec-11-enoylglycerol + Diphosphate in the cytosol. CDP-diacylglycerol synthetase (n-C18:1) (EC 2.7.7.41), encoded by ECBD_3444.
- CDP-1,2-dioctadec-11-enoylglycerol + H2O → CMP + 2 H+ + 1,2-dioctadec-11-enoyl-sn-glycerol 3-phosphate in the cytosol. CDP-Diacylglycerol pyrophostatase (n-C18:1) (EC 3.6.1.26), encoded by ECBD_4106.
- H2O + 1,2-dioctadec-11-enoyl-sn-glycerol 3-phosphate → 1,2-Diacyl-sn-glycerol (dioctadec-11-enoyl, n-C18:1) + Phosphate in the cytosol. Phosphatidate phosphatase (n-C18:1), encoded by ECBD_2341.
- 1,2-Diacyl-sn-glycerol (dioctadec-11-enoyl, n-C18:1) + ATP → ADP + H+ + 1,2-dioctadec-11-enoyl-sn-glycerol 3-phosphate in the cytosol. Diacylglycerol kinase (n-C18:1), encoded by ECBD_3991.
- CDP-1,2-dioctadec-11-enoylglycerol + Glycerol 3-phosphate → CMP + H+ + Phosphatidylglycerophosphate (dioctadec-11-enoyl, n-C18:1) in the cytosol. Phosphatidylglycerol synthase (n-C18:1) (EC 2.7.8.5), encoded by ECBD_1731.
- H2O + Phosphatidylglycerophosphate (dioctadec-11-enoyl, n-C18:1) → Phosphatidylglycerol (dioctadec-11-enoyl, n-C18:1) + Phosphate in the cytosol. Phosphatidylglycerol phosphate phosphatase (n-C18:1) (EC 3.1.3.27), encoded by ECBD_2341 or ECBD_3243.
- 2 S-Adenosyl-L-methionine + Phosphatidylglycerol (dioctadec-11-enoyl, n-C18:1) → 2 S-Adenosyl-L-homocysteine + Cyclopropane phosphatidylglycerol (dioctadec-11,12-cyclo-anoyl, n-C18:0 cyclo) + 2 H+ in the cytosol. Cyclopropane fatty acid synthase (Phosphatidylglycerol, n-C18:0) (EC 2.1.1.79), encoded by ECBD_1982.
- 2-Acyl-sn-glycero-3-phosphoethanolamine (n-C18:1) + Phosphatidylglycerol (dioctadec-11-enoyl, n-C18:1) → Acyl phosphatidylglycerol (n-C18:1) + Sn-Glycero-3-phosphoethanolamine in the cytosol. Lysophospholipase L2 (acyltransferase, 2-acyl-glycerophosphoethanolamine, n-C18:1), encoded by ECBD_4213.
- 2-Acyl-sn-glycero-3-phosphoglycerol (n-C18:1) + Phosphatidylglycerol (dioctadec-11-enoyl, n-C18:1) → Acyl phosphatidylglycerol (n-C18:1) + Glycerophosphoglycerol in the cytosol. Lysophospholipase L2 (acyltransferase, 2-acyl-glycerophosphoglycerol, n-C18:1), encoded by ECBD_4213.
- CDP-1,2-dioctadec-11-enoylglycerol + L-Serine → CMP + H+ + Phosphatidylserine (dioctadec-11-enoyl, n-C18:1) in the cytosol. Phosphatidylserine syntase (n-C18:1) (EC 2.7.8.8), encoded by ECBD_1095.
- H+ + Phosphatidylserine (dioctadec-11-enoyl, n-C18:1) → CO2 + Phosphatidylethanolamine (dioctadec-11-enoyl, n-C18:1) in the cytosol. Phosphatidylserine decarboxylase (n-C18:1) (EC 4.1.1.65), encoded by ECBD_3871.
- 2 S-Adenosyl-L-methionine + Phosphatidylethanolamine (dioctadec-11-enoyl, n-C18:1) → 2 S-Adenosyl-L-homocysteine + Cyclopropane phosphatidylethanolamine (dioctadec-11,12-cyclo-anoyl, n-C18:0 cyclo) + 2 H+ in the cytosol. Cyclopropane fatty acid synthase (Phosphatidylethanolamine, n-C18:0) (EC 2.1.1.79), encoded by ECBD_1982.
- Dodecanoyl-ACP (n-C12:0ACP) + Glycerol 3-phosphate → 1-dodecanoyl-sn-glycerol 3-phosphate + Acyl carrier protein in the cytosol. Glycerol-3-phosphate acyltransferase (C12:0) (EC 2.3.1.15), encoded by ECBD_2507 and ECBD_3992.
- Glycerol 3-phosphate + Myristoyl-ACP (n-C14:0ACP) → 1-tetradecanoyl-sn-glycerol 3-phosphate + Acyl carrier protein in the cytosol. Glycerol-3-phosphate acyltransferase (C14:0) (EC 2.3.1.15), encoded by ECBD_2507 and ECBD_3992.
- Glycerol 3-phosphate + Cis-tetradec-7-enoyl-[acyl-carrier protein] (n-C14:1) → 1-tetradec-7-enoyl-sn-glycerol 3-phosphate + Acyl carrier protein in the cytosol. Glycerol-3-phosphate acyltransferase (C14:1) (EC 2.3.1.15), encoded by ECBD_2507 and ECBD_3992.
- Glycerol 3-phosphate + Palmitoyl-ACP (n-C16:0ACP) → 1-hexadecanoyl-sn-glycerol 3-phosphate + Acyl carrier protein in the cytosol. Glycerol-3-phosphate acyltransferase (C16:0) (EC 2.3.1.15), encoded by ECBD_2507 and ECBD_3992.
- Glycerol 3-phosphate + Cis-hexadec-9-enoyl-[acyl-carrier protein] (n-C16:1) → 1-hexadec-9-enoyl-sn-glycerol 3-phosphate + Acyl carrier protein in the cytosol. Glycerol-3-phosphate acyltransferase (C16:1) (EC 2.3.1.15), encoded by ECBD_2507 and ECBD_3992.
- Glycerol 3-phosphate + Octadecanoyl-ACP (n-C18:0ACP) → 1-octadecanoyl-sn-glycerol 3-phosphate + Acyl carrier protein in the cytosol. Glycerol-3-phosphate acyltransferase (C18:0) (EC 2.3.1.15), encoded by ECBD_2507 and ECBD_3992.
- Glycerol 3-phosphate + Cis-octadec-11-enoyl-[acyl-carrier protein] (n-C18:1) → 1-octadec-11-enoyl-sn-glycerol 3-phosphate + Acyl carrier protein in the cytosol. Glycerol-3-phosphate acyltransferase (C18:1) (EC 2.3.1.15), encoded by ECBD_2507 and ECBD_3992.
- CDP-1,2-ditetradecanoylglycerol + L-Serine → CMP + H+ + Phosphatidylserine (ditetradecanoyl, n-C14:0) in the cytosol. Phosphatidylserine syntase (n-C14:0), encoded by ECBD_1095.
- H+ + Phosphatidylserine (ditetradecanoyl, n-C14:0) → CO2 + Phosphatidylethanolamine (ditetradecanoyl, n-C14:0) in the cytosol. Phosphatidylserine decarboxylase (n-C14:0), encoded by ECBD_3871.
- 2-Acyl-sn-glycero-3-phosphoglycerol (n-C12:0) + Phosphatidylglycerol (didodecanoyl, n-C12:0) → Acyl phosphatidylglycerol (n-C12:0) + Glycerophosphoglycerol in the cytosol. Lysophospholipase L2 (acyltransferase, 2-acyl-glycerophosphoglycerol, n-C12:0), encoded by ECBD_4213.
- CDP-1,2-didodecanoylglycerol + L-Serine → CMP + H+ + Phosphatidylserine (didodecanoyl, n-C12:0) in the cytosol. Phosphatidylserine syntase (n-C12:0) (EC 2.7.8.8), encoded by ECBD_1095.
- H+ + Phosphatidylserine (didodecanoyl, n-C12:0) → CO2 + Phosphatidylethanolamine (didodecanoyl, n-C12:0) in the cytosol. Phosphatidylserine decarboxylase (n-C12:0) (EC 4.1.1.65), encoded by ECBD_3871.
- Dodecanoly-phosphate (n-C12:0) + H2O → Dodecanoate (n-C12:0) + 2 H+ + Phosphate in the cytosol. Acylphosphatase (C12:0), encoded by ECBD_2626.
- 2-Acyl-sn-glycero-3-phosphoethanolamine (n-C12:0) + ATP + Dodecanoate (n-C12:0) → AMP + Phosphatidylethanolamine (didodecanoyl, n-C12:0) + Diphosphate in the cytosol. 2-acyl-glycerophospho-ethanolamine acyltransferase (n-C12:0), encoded by ECBD_0888.
- 2-Acyl-sn-glycero-3-phosphoglycerol (n-C12:0) + ATP + Dodecanoate (n-C12:0) → AMP + Phosphatidylglycerol (didodecanoyl, n-C12:0) + Diphosphate in the cytosol. 2-acyl-glycerophospho-glycerol acyltransferase (n-C12:0), encoded by ECBD_0888.
- H+ + Myristoyl-ACP (n-C14:0ACP) + Phosphate → Acyl carrier protein + Tetradecanoyl-phosphate (n-C14:0) in the cytosol. Acyl-(acyl carrier protein):phosphate acyltransferase (C14:0), encoded by ECBD_2507 and ECBD_2511.
- H2O + Tetradecanoyl-phosphate (n-C14:0) → 2 H+ + Phosphate + Tetradecanoate (n-C14:0) in the cytosol. Acylphosphatase (C14:0), encoded by ECBD_2626.
- 2-Acyl-sn-glycero-3-phosphoethanolamine (n-C14:0) + ATP + Tetradecanoate (n-C14:0) → AMP + Phosphatidylethanolamine (ditetradecanoyl, n-C14:0) + Diphosphate in the cytosol. 2-acyl-glycerophospho-ethanolamine acyltransferase (n-C14:0), encoded by ECBD_0888.
- 2-Acyl-sn-glycero-3-phosphoglycerol (n-C14:0) + ATP + Tetradecanoate (n-C14:0) → AMP + Phosphatidylglycerol (ditetradecanoyl, n-C14:0) + Diphosphate in the cytosol. 2-acyl-glycerophospho-glycerol acyltransferase (n-C14:0), encoded by ECBD_0888.
- H+ + Phosphate + Cis-tetradec-7-enoyl-[acyl-carrier protein] (n-C14:1) → Acyl carrier protein + Tetradecanoyl-phosphate (n-C14:1) in the cytosol. Acyl-(acyl carrier protein):phosphate acyltransferase (C14:1), encoded by ECBD_2507 and ECBD_2511.
- H2O + Tetradecanoyl-phosphate (n-C14:1) → 2 H+ + Phosphate + Tetradecenoate (n-C14:1) in the cytosol. Acylphosphatase (C14:1), encoded by ECBD_2626.
- 2-Acyl-sn-glycero-3-phosphoethanolamine (n-C14:1) + ATP + Tetradecenoate (n-C14:1) → AMP + Phosphatidylethanolamine (ditetradec-7-enoyl, n-C14:1) + Diphosphate in the cytosol. 2-acyl-glycerophospho-ethanolamine acyltransferase (n-C14:1), encoded by ECBD_0888.
- 2-Acyl-sn-glycero-3-phosphoglycerol (n-C14:1) + ATP + Tetradecenoate (n-C14:1) → AMP + Phosphatidylglycerol (ditetradec-7-enoyl, n-C14:1) + Diphosphate in the cytosol. 2-acyl-glycerophospho-glycerol acyltransferase (n-C14:1), encoded by ECBD_0888.
- H+ + Palmitoyl-ACP (n-C16:0ACP) + Phosphate → Acyl carrier protein + Hexadecanoyl-phosphate (n-C16:0) in the cytosol. Acyl-(acyl carrier protein):phosphate acyltransferase (C16:0), encoded by ECBD_2507 and ECBD_2511.
- H2O + Hexadecanoyl-phosphate (n-C16:0) → 2 H+ + Hexadecanoate (n-C16:0) + Phosphate in the cytosol. Acylphosphatase (C16:0), encoded by ECBD_2626.
- 2-Acyl-sn-glycero-3-phosphoethanolamine (n-C16:0) + ATP + Hexadecanoate (n-C16:0) → AMP + Phosphatidylethanolamine (dihexadecanoyl, n-C16:0) + Diphosphate in the cytosol. 2-acyl-glycerophospho-ethanolamine acyltransferase (n-C16:0) (EC 2.3.1.40), encoded by ECBD_0888.
- 2-Acyl-sn-glycero-3-phosphoglycerol (n-C16:0) + ATP + Hexadecanoate (n-C16:0) → AMP + Phosphatidylglycerol (dihexadecanoyl, n-C16:0) + Diphosphate in the cytosol. 2-acyl-glycerophospho-glycerol acyltransferase (n-C16:0), encoded by ECBD_0888.
- H+ + Cis-hexadec-9-enoyl-[acyl-carrier protein] (n-C16:1) + Phosphate → Acyl carrier protein + Hexadecanoyl-phosphate (n-C16:1) in the cytosol. Acyl-(acyl carrier protein):phosphate acyltransferase (C16:1), encoded by ECBD_2507 and ECBD_2511.
- H2O + Hexadecanoyl-phosphate (n-C16:1) → 2 H+ + Hexadecenoate (n-C16:1) + Phosphate in the cytosol. Acylphosphatase (C16:1), encoded by ECBD_2626.
- 2-Acyl-sn-glycero-3-phosphoethanolamine (n-C16:1) + ATP + Hexadecenoate (n-C16:1) → AMP + Phosphatidylethanolamine (dihexadec-9enoyl, n-C16:1) + Diphosphate in the cytosol. 2-acyl-glycerophospho-ethanolamine acyltransferase (n-C16:1), encoded by ECBD_0888.
- 2-Acyl-sn-glycero-3-phosphoglycerol (n-C16:1) + ATP + Hexadecenoate (n-C16:1) → AMP + Phosphatidylglycerol (dihexadec-9-enoyl, n-C16:1) + Diphosphate in the cytosol. 2-acyl-glycerophospho-glycerol acyltransferase (n-C16:1), encoded by ECBD_0888.
- H+ + Octadecanoyl-ACP (n-C18:0ACP) + Phosphate → Acyl carrier protein + Octadecanoyl-phosphate (n-C18:0) in the cytosol. Acyl-(acyl carrier protein):phosphate acyltransferase (C18:0), encoded by ECBD_2507 and ECBD_2511.
- H2O + Octadecanoyl-phosphate (n-C18:0) → 2 H+ + Octadecanoate (n-C18:0) + Phosphate in the cytosol. Acylphosphatase (C18:0), encoded by ECBD_2626.
- 2-Acyl-sn-glycero-3-phosphoethanolamine (n-C18:0) + ATP + Octadecanoate (n-C18:0) → AMP + Phosphatidylethanolamine (dioctadecanoyl, n-C18:0) + Diphosphate in the cytosol. 2-acyl-glycerophospho-ethanolamine acyltransferase (n-C18:0) (EC 2.3.1.40), encoded by ECBD_0888.
- 2-Acyl-sn-glycero-3-phosphoglycerol (n-C18:0) + ATP + Octadecanoate (n-C18:0) → AMP + Phosphatidylglycerol (dioctadecanoyl, n-C18:0) + Diphosphate in the cytosol. 2-acyl-glycerophospho-glycerol acyltransferase (n-C18:0), encoded by ECBD_0888.
- H+ + Cis-octadec-11-enoyl-[acyl-carrier protein] (n-C18:1) + Phosphate → Acyl carrier protein + Octadecanoyl-phosphate (n-C18:1) in the cytosol. Acyl-(acyl carrier protein):phosphate acyltransferase (C18:1), encoded by ECBD_2507 and ECBD_2511.
- H2O + Octadecanoyl-phosphate (n-C18:1) → 2 H+ + Octadecenoate (n-C18:1) + Phosphate in the cytosol. Acylphosphatase (C18:1), encoded by ECBD_2626.
- 2-Acyl-sn-glycero-3-phosphoethanolamine (n-C18:1) + ATP + Octadecenoate (n-C18:1) → AMP + Phosphatidylethanolamine (dioctadec-11-enoyl, n-C18:1) + Diphosphate in the cytosol. 2-acyl-glycerophospho-ethanolamine acyltransferase (n-C18:1), encoded by ECBD_0888.

Subsystem: Glycerophospholipid Metabolism